LOS core biosynthesis in Neisseria meningitidis serogroup B (strain ATCC BAA-335 / MC58)

Class: Bacterial outer membrane biogenesis

Member: Phosphoheptose isomerase, gene gmhA (NMB2090), UniProt P0A0Y6, EC 5.3.1.28
  2 D-sedoheptulose 7-phosphate = D-glycero-alpha-D-manno-heptose 7-phosphate + D-glycero-beta-D-manno-heptose 7-phosphate [RHEA:27489]
  Cofactors: Zn(2+)
  Location: Cytoplasm
  Function: Catalyzes the isomerization of sedoheptulose 7-phosphate in D-glycero-D-manno-heptose 7-phosphate.
Member: D-glycero-beta-D-manno-heptose-1,7-bisphosphate 7-phosphatase, gene gmhB (NMB2033), UniProt Q9JXI5, EC 3.1.3.82
  D-glycero-beta-D-manno-heptose 1,7-bisphosphate + H2O = D-glycero-beta-D-manno-heptose 1-phosphate + phosphate [RHEA:28518]
  Cofactors: Mg(2+), Zn(2+)
  Location: Cytoplasm
Member: ADP-L-glycero-D-manno-heptose-6-epimerase, gene hldD (NMB0828), UniProt Q9K002, EC 5.1.3.20
  ADP-D-glycero-beta-D-manno-heptose = ADP-L-glycero-beta-D-manno-heptose [RHEA:17577]
  Cofactors: NADP(+)
